NEK5 (Homo sapiens): relations recorded in HumanCyc
The pairs below are inferred automatically from reactions and complexes. Any citations are for those, not for the pair itself.

NEK5 catalyses a step that follows the step catalysed by OGA [PMID 11788610].